Reaction: NADH + CO2 + H(+) + 4alpha-Methyl-3-oxosteroid = 3beta-Hydroxy-4alpha-methylsteroid-4beta-carboxylate + NAD(+)
Mass and charge balanced.
Compounds:
- NADH (MNXM10; chebi:57945), C21H27N7O14P2, charge -2, SMILES NC(=O)C1=CN([C@@H]2O[C@H](COP(=O)([O-])OP(=O)([O-])OC[C@H]3O[C@@H](N4C=NC5=C4N=CN=C5N)[C@H](O)[C@@H]3O)[C@@H](O)[C@H]2O)C=CC1
- CO2 (MNXM13; chebi:16526), CO2, charge 0, SMILES O=C=O
- H(+) (MNXM1; mnx:PROTON), H, charge 1, SMILES [H+]
- 4alpha-Methyl-3-oxosteroid (MNXM814743; keggC:C22107), C20H32O, charge 0, SMILES C[C@@H]1C(=O)CCC2(C)C3CCC4(C)CCCC4C3CCC12
- 3beta-Hydroxy-4alpha-methylsteroid-4beta-carboxylate (MNXM814742; keggC:C22106), C21H34O3, charge 0, SMILES CC12CCCC1C1CCC3C(C)(CC[C@H](O)[C@]3(C)C(=O)O)C1CC2
- NAD(+) (MNXM8; chebi:57540), C21H26N7O14P2, charge -1, SMILES NC(=O)C1=CC=C[N+]([C@@H]2O[C@H](COP(=O)([O-])OP(=O)([O-])OC[C@H]3O[C@@H](N4C=NC5=C4N=CN=C5N)[C@H](O)[C@@H]3O)[C@@H](O)[C@H]2O)=C1

The same reaction in each source database:
- KEGG: 3beta-Hydroxy-4alpha-methylsteroid-4beta-carboxylate + NAD+ <=> 4alpha-Methyl-3-oxosteroid + NADH + CO2 + H+

Names: 3beta-hydroxysteroid-4beta-carboxylate:NAD+ 3-oxidoreductase (decarboxylating); 3beta-hydroxysteroid-4beta-carboxylate 3-dehydrogenase (decarboxylating)
EC numbers: 1.1.1.417 (3beta-hydroxysteroid-4beta-carboxylate 3-dehydrogenase (decarboxylating))
Source identifiers: KEGG R12361
MetaNetX MNXR163798
